Pathway figure: A previously unknown miR-290–dependent pathway controls DNA methylation via Rbl2 and affects telomere integrity and telomere-length homeostasis
Paper: A mammalian microRNA cluster controls DNA methylation and telomere recombination via Rbl2-dependent regulation of DNA methyltransferases. Roberta Benetti, et al. Nat Struct Mol Biol. ;15(3):268-279. PMC2990406, F8
Possible Homo sapiens genes, matched automatically to the figure's text: AN, RBL2, DNMT3A, DNMT3B

Caption: A previously unknown miR-290–dependent pathway controls DNA methylation via Rbl2 and affects telomere integrity and telomere-length homeostasis. We identify here a regulatory pathway involving the highly conserved mammalian miR-290 cluster as an important post-transcriptional regulator of Rbl2, which in turn acts as a transcriptional repressor of Dnmt3a and Dnmt3b (a). In the absence of Dicer (b), miR-290 downregulation leads to increased levels of the miR-290 target Rbl2, which in turn acts as a transcriptional repressor of Dnmt3a,3b expression. Decreased Dnmt expression leads to a hypomethylation of the genome, including the subtelomeric regions, and to the appearance of telomere phenotypes such as increased telomere recombination and aberrantly long telomeres.
